A KEGG ortholog group

[Pathways]
  Pathways in cancer (map05200)
  Prostate cancer (map05215)

[Diseases]
  Prostate cancer (H00024)

[Functional classification]
  KEGG Orthology (KO) > Brite Hierarchies > Protein families: genetic information processing > Transcription factors
  Transcription factors > Eukaryotic type > Helix-turn-helix > Homeo domain ANTP: NKL

Name of this ortholog: homeobox protein Nkx-3.1
KEGG ortholog K09348
Symbol: NKX3-1

[Genes in model organisms]
  Homo sapiens (human): NKX3-1
  Mus musculus (house mouse): Nkx3-1
  Rattus norvegicus (rat): Nkx3-1
  Danio rerio (zebrafish): nkx3-1

[References]
  Kim MJ et al. Nkx3.1 mutant mice recapitulate early stages of prostate carcinogenesis. Cancer Res 62:2999-3004 (2002)
